A compound

Properties:
* Formula: C20H30O4
* Exact mass: 334.2144
* Mol weight: 334.45

Reactions:
* ent-7alpha-Hydroxykaur-16-en-19-oic acid + [Reduced NADPH---hemoprotein reductase] + Oxygen <=> this compound + [Oxidized NADPH---hemoprotein reductase] + H2O (R06296, EC 1.14.14.107)

Pathways:
* Diterpenoid biosynthesis (map00904)
* Biosynthesis of secondary metabolites (map01110)

Classification:
* Lipids > PR  Prenol lipids > PR01 Isoprenoids > PR0104 C20 isoprenoids (diterpenes) > PR010413 Kaurane and phyllocladane diterpenoids
* Phytochemical compounds > Terpenoids > Diterpenoids (C20) > Kaurenes

The compound described above: 6beta,7beta-Dihydroxykaurenoic acid
KEGG compound C11876
Also called: ent-6alpha,7alpha-Dihydroxykaur-16-en-19-oic acid

Cross-references:
* CAS: 26109-32-0
* PubChem: 14038
* ChEBI: 29502
* NIKKAJI: J2.182.302C
